# T-box(His) - Streptococcaceae

Organism: Streptococcaceae
Source: RegPrecise 3
Regulator type: RNA regulatory element
Genomes: Streptococcus mutans UA159 (13 genes); Lactococcus lactis subsp. cremoris SK11 (11 genes); Lactococcus lactis subsp. lactis Il1403 (11 genes); Streptococcus sanguinis SK36 (11 genes); Streptococcus gordonii str. Challis substr. CH1 (13 genes); Streptococcus gallolyticus UCN34 (11 genes)

Regulated gene orthologs, most conserved first:
- hisC (Histidinol-phosphate aminotransferase (EC 2.6.1.9)): 6 of 6 genomes (SMU.1273, LACR_1336, L0065, SSA_1449, SGO_1411, GALLO_1473)
- hisZ (ATP phosphoribosyltransferase regulatory subunit (EC 2.4.2.17)): 6 of 6 genomes (SMU.1272, LACR_1335, L0341, SSA_1448, SGO_1410, GALLO_1472)
- hisD (Histidinol dehydrogenase (EC 1.1.1.23)): 6 of 6 genomes (SMU.1270, LACR_1332, L0067, SSA_1446, SGO_1408, GALLO_1470)
- hisB (Imidazoleglycerol-phosphate dehydratase (EC 4.2.1.19)): 6 of 6 genomes (SMU.1268, LACR_1331, L0068, SSA_1445, SGO_1407, GALLO_1468)
- hisH (Imidazole glycerol phosphate synthase amidotransferase subunit (EC 2.4.2.-)): 6 of 6 genomes (SMU.1266, LACR_1329, L0069, SSA_1444, SGO_1406, GALLO_1467)
- hisA (Phosphoribosylformimino-5-aminoimidazole carboxamide ribotide isomerase (EC 5.3.1.16)): 6 of 6 genomes (SMU.1265, LACR_1328, L0070, SSA_1443, SGO_1405, GALLO_1466)
- hisF (Imidazole glycerol phosphate synthase cyclase subunit (EC 4.1.3.-)): 6 of 6 genomes (SMU.1264, LACR_1327, L0071, SSA_1442, SGO_1404, GALLO_1465)
- hisG (ATP phosphoribosyltransferase catalytic subunit (EC 2.4.2.17)): 5 of 6 genomes (SMU.1271, L0066, SSA_1447, SGO_1409, GALLO_1471)
- hisI (Phosphoribosyl-AMP cyclohydrolase (EC 3.5.4.19)): 4 of 6 genomes (SMU.1263, SSA_1441, SGO_1403, GALLO_1464)
- hisE (Phosphoribosyl-ATP pyrophosphatase (EC 3.6.1.31)): 4 of 6 genomes (SMU.1261c, SSA_1440, SGO_1402, GALLO_1463)
- hisK (Histidinol-phosphatase (EC 3.1.3.15)): 4 of 6 genomes (LACR_1325, L37351, SSA_1439, SGO_1401)
- serB (Phosphoserine phosphatase (EC 3.1.3.3)): 2 of 6 genomes (SMU.1269, GALLO_1469)
- ymdC (Probable aminoglycoside 3'-phosphotransferase (EC 2.7.1.95) (Kanamycin kinase)): 2 of 6 genomes (LACR_1330, L33782)
- his(I/E) (Phosphoribosyl-AMP cyclohydrolase (EC 3.5.4.19) / Phosphoribosyl-ATP pyrophosphatase (EC 3.6.1.31)): 2 of 6 genomes (LACR_1326, L0072)

Biological process: Amino acid metabolism
Effector: His-tRNA
Regulator family: RF00230
